3'-methoxy-4'-nitroflavone
Cavia porcellus, Comparative Toxicogenomics Database, MeSH C091768

Interactions in context:
- 3'-methoxy-4'-nitroflavone affects the reaction [Tetrachlorodibenzodioxin results in increased activity of [AHR protein binds to ARNT protein]] (PMID 12644593)
- 3'-methoxy-4'-nitroflavone binds to and results in increased activity of AHR protein (PMID 12644593)
- 3'-methoxy-4'-nitroflavone inhibits the reaction [Tetrachlorodibenzodioxin binds to and results in increased activity of AHR protein] (PMID 12644593)
